Organism: Bos taurus
Type: enzyme
General function: Involved in prostaglandin E receptor activity

Associated metabolites:
Prostaglandin E2

Protein: Prostaglandin E2 receptor EP4 (gene ep4, UniProt Q95M50, BMDBP01613)